Relations between molecules in a Homo sapiens pathway from INOH.
These relations were computed from reaction records, so a cited paper may support only one of the underlying steps. Where INOH names a whole class, such as kinases, every member is listed, tested or not.

1D-myo-inositol 1,4,5-trisphosphate affects ITPR1 [PMID 13678960, 15343367, 33408296]; ITPR3 [PMID 13678960, 15343367].
Each of ITPR1, ITPR3 controls transport of the chemical Ca ++, calcium(II) [PMID 11672421, 11752597, 12461567, 13678960, 15343367].

Genes (2): ITPR1, ITPR3
Small molecules (3): 1D-myo-inositol 1,4,5-trisphosphate; Ca ++; calcium(II)

Pathway: Cytosolic calcium ion concentration elevation (through IP3 receptor) ( GPCR GroupI metabotropic glutamate receptor signaling pathway )